A KEGG ortholog group

[Functional classification]
- KEGG Orthology (KO) > Brite Hierarchies > Protein families: signaling and cellular processes > Domain-containing proteins not elsewhere classified
- Domain-containing proteins not elsewhere classified > Phosphotyrosine binding (PTB) domain-containing proteins > IRS related family proteins

The ortholog described above: docking protein 3
KEGG ortholog K24036
Symbol: DOK3

[Genes in model organisms]
- Homo sapiens (human): DOK3
- Mus musculus (house mouse): Dok3
- Rattus norvegicus (rat): Dok3
- Danio rerio (zebrafish): dok3

[References]
- Honma M et al. Dok-3 sequesters Grb2 and inhibits the Ras-Erk pathway downstream of protein-tyrosine kinases. Genes Cells 11:143-51 (2006) doi:10.1111/j.1365-2443.2006.00926.x
